Organism: Acidiphilium rubrum

Member: Light-independent protochlorophyllide reductase subunit B, gene bchB, UniProt Q9WXB5, EC 1.3.7.7
  chlorophyllide a + oxidized 2[4Fe-4S]-[ferredoxin] + 2 ADP + 2 phosphate = protochlorophyllide a + reduced 2[4Fe-4S]-[ferredoxin] + 2 ATP + 2 H2O [RHEA:28202]
  Cofactors: [4Fe-4S] cluster
  Evidence for the pathway: by sequence model
Member: Light-independent protochlorophyllide reductase iron-sulfur ATP-binding protein, gene bchL, UniProt Q9WXB7, EC 1.3.7.7
  chlorophyllide a + oxidized 2[4Fe-4S]-[ferredoxin] + 2 ADP + 2 phosphate = protochlorophyllide a + reduced 2[4Fe-4S]-[ferredoxin] + 2 ATP + 2 H2O [RHEA:28202]
  Cofactors: [4Fe-4S] cluster
  Function: Component of the dark-operative protochlorophyllide reductase (DPOR) that uses Mg-ATP and reduced ferredoxin to reduce ring D of protochlorophyllide (Pchlide) to form chlorophyllide a (Chlide). This reaction is light-independent. The L component serves as a unique electron donor to the NB-component of the complex, and binds Mg-ATP (By similarity).
Member: Light-independent protochlorophyllide reductase subunit N, gene bchN, UniProt Q9WXB4, EC 1.3.7.7
  chlorophyllide a + oxidized 2[4Fe-4S]-[ferredoxin] + 2 ADP + 2 phosphate = protochlorophyllide a + reduced 2[4Fe-4S]-[ferredoxin] + 2 ATP + 2 H2O [RHEA:28202]
  Cofactors: [4Fe-4S] cluster
  Evidence for the pathway: by sequence model

Pathway: bacteriochlorophyll biosynthesis (light-independent) (porphyrin-containing compound metabolism) in Acidiphilium rubrum.
